EC 1.13.12.8: Watasenia-luciferin 2-monooxygenase (BRENDA)
Reaction: Watasenia luciferin + O2 = Oxidized Watasenia luciferin + CO2 + hnu
Class: Oxidoreductases > Acting on single donors with incorporation of molecular oxygen (oxygenases) > With incorporation of one atom of oxygen (internal monooxygenases or internal mixed-function oxidases)
Synonyms: alkanal monooxygenase (FMN-linked), bacterial luciferase, luciferase, luciferase (Photobacterium leiognathi), LuxAB, Photorhabdus luminescens luciferase, Vibrio fischeri luuciferase, Watasenia-type luciferase

Protein in Watasenia scintillans: studied in [Inoue 1976, Tsuji 2002, Tsuji 2005, Teranishi 2008, Ding 2017, Gimenez 2016]
Reaction and mechanism in Watasenia scintillans: Watasenia luciferin + O2 = oxidized Watasenia luciferin + CO2 + hnu (the luciferase catalyzes the oxidation of luciferin to produce the light emitter after thermolysis of the peroxide intermediate. The light is produced via an ATP-dependent luciferin-luciferase reaction involving oxygen molecule and Mg2+. The oxygenation reaction occurs with a single electron-transfer (SET) mechanism. The luciferin of Watasenia scintillans is a disulfonate derivative of coelenterazine, i.e. coelenterazine disulfonate. Bioluminescence and luciferin oxygenation reaction mechanism, analysis by density functional theory (DFT) and time-dependent DFT (TDDFT), calculation, modeling, and dynamics simulation, detailed overview) [Ding 2017]
Natural substrates and products in Watasenia scintillans: Watasenia luciferin + O2 -> oxidized Watasenia luciferin + CO2 + hv (bioluminescence) [Inoue 1976]; Watasenia luciferin + O2 -> oxidized Watasenia luciferin + CO2 + hnu [Ding 2017]; Watasenia luciferin + O2 -> oxidized Watasenia luciferin + CO2 + hnu (coelenterazine disulfate is the Watasenia scintillans luciferin substrate, and the reaction requires ATP, Mg2+ and molecular oxygen. Protein microcrystals in the arm photophores catalyse the bioluminescent reaction using ATP and the substrate coelenterazine disulfate) [Gimenez 2016]
Substrates and products in Watasenia scintillans: Watasenia luciferin + O2 -> oxidized Watasenia luciferin + CO2 + hv (Watasenia luciferin is 8-(phenylmethyl)-6-(4-sulfooxyphenyl)-2-[(4-sulfooxyphenyl)methyl]-imidazo[1,2-a]pyrazin-3(7H)-one) [Inoue 1976]; Watasenia luciferin + O2 -> oxidized Watasenia luciferin + CO2 + hv (product: coelenteramide disulfate, i.e. oxidized Watasenia luciferin serves as the light emitter in the reaction) [Tsuji 2002]; Watasenia luciferin + O2 -> oxidized Watasenia luciferin + CO2 + hv (luciferin is coelenterazine disulfate) [Tsuji 2005]; coelenterazine disulfate + O2 + ATP -> ? + CO2 + hv + AMP (strictly specific substrate; product: light emitter is the excited state of the anion form of coelerenterazine disulfate, quantum yield is calculated at 0.36. the reaction mechanism does not involve formation of a adenyl luciferin intermediate) [Teranishi 2008]; coelenterazine disulfate + O2 + ATP-gamma-S -> ? + CO2 + hv (strictly specific substrate) [Teranishi 2008]; Watasenia luciferin + O2 -> oxidized Watasenia luciferin + CO2 + hnu (the luciferin of Watasenia scintillans is a disulfonate derivative of coelenterazine, i.e. coelenterazine disulfonate) [Ding 2017]; Watasenia luciferin + O2 -> oxidized Watasenia luciferin + CO2 + hnu [Gimenez 2016]
Metals and ions in Watasenia scintillans: Mg2+ (required for activity) [Tsuji 2005]
KM in Watasenia scintillans: kinetics and thermodynamics [Ding 2017]
Function in Watasenia scintillans: evolution (Watasenia scintillans coelenterazine disulfonate has an imidazopyrazinone skeleton. Besides the firefly and bacteria bioluminescence, the bioluminescence coming from imidazopyrazinone derivatives-based luciferin or luminescent substrate of photoprotein is the most known one, which covers eight phyla, i.e. radiolaria, cnidaria, chordata, ctenophora, mollusca, arthropoda, echinodermata, and chaetognatha. The oxygenation process is not only crucial to Watasenia scintillans bioluminescence, but also a general step in almost all oxygen-dependent bioluminescence systems, such as firefly, sea firefly, jellyfish, Obelia, and bacteria) [Ding 2017]; physiological function (the organism produces flashes of blue light via a series of complicated luciferin-luciferase reactions involving ATP, Mg2+, and molecular oxygen. The enzyme catalyzes the two key steps. They are the addition of molecular oxygen to luciferin and the formation of light emitter. The oxygenation reaction occurs with a single electron-transfer (SET) mechanism, and the light emitter is produced via the mechanism of gradually reversible charge-transfer-induced luminescence (GRCTIL). Biolumiscence key steps are oxygenation of luciferin and thermolysis of the peroxide intermediate to produce light emitter) [Ding 2017]; evolution (proteins wsluc1-3 belong to the ANL superfamily. ANL superfamily enzymes have independently evolved in distant species to produce light using unrelated substrates) [Gimenez 2016]; protein microcrystals in the arm photophores catalyse the bioluminescent reaction using ATP and the substrate coelenterazine disulfate. The crystals contain a major 63 kDa protein and a minor 81 kDa protein, in a mass ratio of about 8 to 1. Three homologous proteins comprise the luminescent arm tip microcrystals, i.e. proteins wsluc1-3, wsluc1-3 form a complex that crystallises inside the squid photophores. Analysis of the proteins from the protein crystal extraction identified by MALDI TOF/TOF mass spectrometry analysis, overview [Gimenez 2016]
Localisation in Watasenia scintillans: membrane [Tsuji 2002, Tsuji 2005]; insoluble [Gimenez 2016]
Source tissue in Watasenia scintillans: arm [Inoue 1976]; photophore [Inoue 1976]; dermis (dermal photogenic organs, distributed along the ventral aspects of the head, matle, funnel, arms and eyes) [Tsuji 2002]; arm (arm light organ) [Teranishi 2008]; photophore (arm photophore) [Ding 2017]; photophore (photophores at the tips of two arms, the photophores are densely packed with protein microcrystals that catalyse the bioluminescent reaction using ATP and the substrate coelenterazine disulfate) [Gimenez 2016]
Subunits in Watasenia scintillans: protein crystals show two bands of approximately 59 and 81 kDa in a ratio of 4:1 or 5:1 [Gimenez 2016]
pH optimum in Watasenia scintillans: 8.8 [Tsuji 2005]; 6.2 [Teranishi 2008]; 8.8 (ATP-dependent luciferin-luciferase reaction) [Ding 2017]
pH range in Watasenia scintillans: 7.5-9.5 [Tsuji 2005]
Temperature optimum in Watasenia scintillans: 5 °C [Teranishi 2008]
Thermal stability in Watasenia scintillans: enzyme is sensitive to freezing [Teranishi 2008]; 20 °C (15 min, 90% loss of activity) [Teranishi 2008]
Storage in Watasenia scintillans: -40°C, supernatant with high concentrations of enzyme, several years, little loss of activity [Tsuji 2005]; -40°C, tissue homogenate, 24 h, 35% loss of activity [Tsuji 2005]; -80°C, tissue homogenate, several days, complete loss of activity [Tsuji 2005]
Cloning in Watasenia scintillans: three proteins termed wsluc1 (encoded by transcript 82699_c0_seq1), wsluc2 (81000_c2_seq2) and wsluc3 (83251_c0_seq1), sequence comparisons and phylogenetic analysis, transcriptome analysis [Gimenez 2016]
Purification in Watasenia scintillans: partial purification as particulate, in presence of high concentration of sucrose [Teranishi 2008]
Names used in Watasenia scintillans: luciferase [Tsuji 2005]

Protein in Photorhabdus luminescens: studied in [Madvar 2005]
Substrates and products in Photorhabdus luminescens: luciferin + O2 -> oxidized luciferin + CO2 + hv [Madvar 2005]
Variants in Photorhabdus luminescens: E175G (mutation changes the enzymatic decay rate by inducing a substantial tertiary structural change, without a large effect on secondary structural elements) [Madvar 2005]
Cloning in Photorhabdus luminescens: expressed in Escherichia coli [Madvar 2005]
Names used in Photorhabdus luminescens: bacterial luciferase [Madvar 2005]; LuxAB [Madvar 2005]

Protein in Aliivibrio fischeri: studied in [Koga 2005]
Substrates and products in Aliivibrio fischeri: long-chain aldehyde + FMNH2 + O2 -> long-chain fatty acid + FMN + H2O + hv [Koga 2005]
Cloning in Aliivibrio fischeri: expressed in Escherichia coli BL21(DE3)(pLysS) cells [Koga 2005]
Purification in Aliivibrio fischeri: Ni-NTA agarose chromatography [Koga 2005]
Names used in Aliivibrio fischeri: bacterial luciferase [Koga 2005]; LuxAB [Koga 2005]

Protein in Vibrio harveyi: studied in [Roberts 2005, Weiser 2006]
Cloning in Vibrio harveyi: expressed in Mycobacterium tuberculosis strain H37Ra [Roberts 2005]; expressed in Streptomyces lividans starin TK 24 [Weiser 2006]
Names used in Vibrio harveyi: bacterial luciferase [Roberts 2005, Weiser 2006]

References:
[Inoue 1976] Inoue, S.; Kakoi, H.; Goto, T. Squid bioluminescence III. Isolation and structure of Watasenia luciferin (1976), Tetrahedron Lett., 34, 2971-2974.
[Tsuji 2002] Tsuji, F.I. Bioluminescence reaction catalyzed by membrane-bound luciferase in the "firefly squid" Watasenia scintillans (2002), Biochim. Biophys. Acta, 1564, 189-197.
[Roberts 2005] Roberts, E.A.; Clark, A.; Friedman, R.L. Bacterial luciferase is naturally destabilized in Mycobacterium tuberculosis and can be used to monitor changes in gene expression (2005), FEMS Microbiol. Lett., 243, 243-249.
[Tsuji 2005] Tsuji, F.I. Role of molecular oxygen in the bioluminescence of the firefly squid, Watasenia scintillans (2005), Biochem. Biophys. Res. Commun., 338, 250-253.
[Madvar 2005] Madvar, A.R.; Hosseinkhani, S.; Khajeh, K.; Ranjbar, B.; Asoodeh, A. Implication of a critical residue (Glu175) in structure and function of bacterial luciferase (2005), FEBS Lett., 579, 4701-4706.
[Weiser 2006] Weiser, J.; Buriankova, K.; Kalachova, L.; Branny, P.; Pernodet, J.L. Construction and testing of a bacterial luciferase reporter gene system for in vivo measurement of nonsense suppression in Streptomyces (2006), Folia Microbiol. (Praha), 51, 62-64.
[Koga 2005] Koga, K.; Harada, T.; Shimizu, H.; Tanaka, K. Bacterial luciferase activity and the intracellular redox pool in Escherichia coli (2005), Mol. Genet. Genomics, 274, 180-188.
[Teranishi 2008] Teranishi, K.; Shimomura, O. Bioluminescence of the arm light organs of the luminous squid Watasenia scintillans (2008), Biochim. Biophys. Acta, 1780, 784-792.
[Ding 2017] Ding, B.W.; Liu, Y.J. Bioluminescence of firefly squid via mechanism of single electron-transfer oxygenation and charge-transfer-induced luminescence (2017), J. Am. Chem. Soc., 139, 1106-1119 .
[Gimenez 2016] Gimenez, G.; Metcalf, P.; Paterson, N.G.; Sharpe, M.L. Mass spectrometry analysis and transcriptome sequencing reveal glowing squid crystal proteins are in the same superfamily as firefly luciferase (2016), Sci. Rep., 6, 27638 .